Possible Homo sapiens genes, matched automatically to the figure's text: INSR, IRS1, PDK1, TSC1, TSC2, PC, RICTOR, EIF4B, EIF4E, RHO, ELF3, ULK1, ATG13, HIF1A, RPS6, RAN

Caption: mTOR signaling pathway regulated by PLB in PC-3 cells.Notes: PC-3 cells were treated with 5 μM PLB for 24 hours and the protein samples were subject to quantitative proteomic analysis. Red indicates an upregulation; green indicates a downregulation. The intensity of green and red molecule colors indicates the degree of down- or upregulation, respectively. Solid arrows indicate direct interaction and dashed arrows indicate indirect interaction.Abbreviation: PLB, plumbagin.
Paper: Plumbagin elicits differential proteomic responses mainly involving cell cycle, apoptosis, autophagy, and epithelial-to-mesenchymal transition pathways in human prostate cancer PC-3 and DU145 cells. Jia-Xuan Qiu, et al. Drug Des Devel Ther. 2015;9:349-417. PMC4294653, F12
Pathway figure: mTOR signaling pathway regulated by PLB in PC-3 cells.Notes: PC-3 cells were treated with 5 μM PLB for 24 hours and the protein samples were subject to quantitative proteomic analysis
